MIBiG BGC0000590: microcin N

Organism: Escherichia coli (NCBI taxon 562)
Biosynthetic class: ribosomal, RiPP (RiPP type Microviridin)
Locus: FJ895580.1
Annotation: completeness unknown, quality questionable.

Compounds
- microcin N: bioactivity: surfactant

Genes, in cluster order
- ACP43448.1: McnR
- ACP43449.1: McnI
- ACP43450.1: McnN
- ACP43451.1: McnA. predicted role: transport
- ACP43452.1: McnB. predicted role: transport; domains Peptidase_C39

References: PMID 20979348